Ago4 (MGI:MGI:1924100)
Organism: Mus musculus
Type: Gene Ontology causal activity model

Annotated activities:
- Ago4 has RNA binding [PMID 19536157]
- Ago4 acts causally upstream of or within synaptonemal complex assembly [PMID 22863743]
- Ago4 acts causally upstream of or within male meiotic nuclear division [PMID 22863743]
- Ago4 acts causally upstream of or within miRNA metabolic process [PMID 22863743]
- Ago4 acts causally upstream of or within negative regulation of apoptotic process [PMID 22863743]
- Ago4 acts causally upstream of or within male gonad development [PMID 22863743]
- Ago4 acts causally upstream of or within regulation of cell morphogenesis [PMID 22863743]
Other statements:
- Ago4 (located in P-body) [PMID 19898466]
- Ago4 (located in nucleus) [PMID 22863743]
- Ago4 (part of RISC complex) [PMID 19536157]